Relations of Homo sapiens ELMO2 in PhosphoSitePlus, through Pathway Commons

ELMO2 has its phosphorylation controlled by AXL [PMID 20562096, 25159151, 25332238, 28600358].